dzip1l (ZFIN:ZDB-GENE-051113-196)
GO-CAM causal activity model. Organism: Danio rerio.

Annotated activities:
- dzip1l acts causally upstream of or within cilium assembly [PMID 28530676]